Organism: Homo sapiens

Regulation collected from pathway and interaction resources:
Binding partners, no direction known: MAD2L1BP [HINT, HuRI, IntAct; PMID 33961781, 32296183]

Intercellular roles and location: intracellular

Target: FNDC8
Identifier: Q8TC99
Protein name: Fibronectin type III domain-containing protein 8